MNXR164716: reaction in the MetaNetX namespace

Reaction: Chaxamycin C, rel- + acetyl-CoA = CoA + 25-acetylchaxamycin C
Mass and charge balanced.
Compounds:
- Chaxamycin C, rel- (MNXM103724; chebi:69811), C35H45NO11, charge 0, SMILES CC1=C(O)C2=C3C(=O)C(C)=C(NC(=O)/C=C\C=C\[C@H](C)[C@H](O)[C@@H](C)[C@@H](O)[C@@H](C)[C@H](O)[C@H](C)[C@@H](O)[C@@H](CO)/C=C(\C)C2=O)C(=O)C3=C1O
- acetyl-CoA (MNXM1104266; chebi:57288), C23H34N7O17P3S, charge -4, SMILES CC(=O)SCCNC(=O)CCNC(=O)[C@H](O)C(C)(C)COP(=O)([O-])OP(=O)([O-])OC[C@H]1O[C@@H](N2C=NC3=C2N=CN=C3N)[C@H](O)[C@@H]1OP(=O)([O-])[O-]
- CoA (MNXM727276; chebi:57287), C21H32N7O16P3S, charge -4, SMILES CC(C)(COP(=O)([O-])OP(=O)([O-])OC[C@H]1O[C@@H](N2C=NC3=C2N=CN=C3N)[C@H](O)[C@@H]1OP(=O)([O-])[O-])[C@@H](O)C(=O)NCCC(=O)NCCS
- 25-acetylchaxamycin C (MNXM819278; metacycM:CPD-21911), C37H47NO12, charge 0, SMILES CC(=O)O[C@H]1[C@H](C)[C@H](O)[C@H](C)[C@@H](O)[C@@H](C)/C=C/C=C\C(=O)NC2=C(C)C(=O)C3=C(C2=O)C(O)=C(C)C(O)=C3C(=O)/C(C)=C/[C@H](CO)[C@H](O)[C@H]1C
EC numbers: 2.3.1

The same reaction in each source database:
- MetaCyc RXN-20296: acetyl-CoA + chaxamycin C => 25-acetylchaxamycin C + coenzyme A
